A KEGG ortholog group

Pathways
Two-component system (map02020)

Functional classification
KEGG Orthology (KO) > Brite Hierarchies > Protein families: metabolism > Protein kinases
KEGG Orthology (KO) > Brite Hierarchies > Protein families: signaling and cellular processes > Two-component system
Enzymes > 2. Transferases > 2.7  Transferring phosphorus-containing groups > 2.7.13  Protein-histidine kinases > 2.7.13.3  histidine kinase
Protein kinases > Histidine kinases > Other
Two-component system > Other families > SLN1-YPD1-SSK1/SKN7 (osmosensing)

Name of this ortholog: osomolarity two-component system, sensor histidine kinase CHK1
KEGG ortholog K19690
Symbol: CHK1
EC: 2.7.13.3

Cross-references
COG: COG0642 COG0745 COG0784 COG0515
GO: 0000155

References
Yamada-Okabe T et al. Roles of three histidine kinase genes in hyphal development and virulence of the pathogenic fungus Candida albicans. J Bacteriol 181:7243-7 (1999) doi:10.1128/JB.181.23.7243-7247.1999
Bahn YS et al. Sensing the environment: lessons from fungi. Nat Rev Microbiol 5:57-69 (2007) doi:10.1038/nrmicro1578
